MNXR201454: reaction in the MetaNetX namespace

Reaction: glyoxal (MNXM11726) + CO2 (MNXM13) + a 2'-deoxyadenosine in double-stranded DNA (MNXM1563319) + succinate (MNXM25) = 2-oxoglutarate (MNXM1368744) + a 1,N(6)-etheno-2'-deoxyadenosine in double-stranded DNA (MNXM1563321) + O2 (MNXM735438) + H2O (WATER)
Not balanced or not checked.

The same reaction in each source database:
- Rhea 70463: a 1,N(6)-etheno-2'-deoxyadenosine in double-stranded DNA + 2-oxoglutarate + O2 + H2O = a 2'-deoxyadenosine in double-stranded DNA + glyoxal + succinate + CO2
